4-nonylphenol
Oncorhynchus gilae apache, Comparative Toxicogenomics Database, MeSH C041594

4-nonylphenol results in decreased expression of:
- CHRM1 (PMID 9827057)
